# Aflatoxin B1 + Oxygen + NADPH + H+ <=> Aflatoxin Q1 + H2O + NADP+
KEGG reaction R09404

Equation:
Aflatoxin B1 + Oxygen + NADPH + H+ <=> Aflatoxin Q1 + H2O + NADP+

Compounds:
H2O (C00001, H2O)
NADPH (C00005, C21H30N7O17P3)
NADP+ (C00006, C21H29N7O17P3)
Oxygen (C00007, O2)
H+ (C00080, H)
Aflatoxin B1 (C06800, C17H12O6)
Aflatoxin Q1 (C19585, C17H12O7)

Substrate-product pairs:
NADPH / NADP+ (RC00001)
Aflatoxin B1 / Aflatoxin Q1 (RC00277)

Pathways:
Metabolism of xenobiotics by cytochrome P450 (map00980)

Enzymes:
unspecific monooxygenase (EC 1.14.14.1)
(EC 1.14.14.-)

Orthologs:
cytochrome P450 family 3 subfamily A4 (CYP3A4, K17689): human CYP3A4
cytochrome P450 family 3 subfamily A5 (CYP3A5, K17690): human CYP3A5

Comment:
CYP3A4/5
